Mitochondrial transcription termination

Organism: Homo sapiens
Source: Reactome R-HSA-163316; GO: termination of mitochondrial transcription (GO:0006393)

Transcription of the heavy (H)-strand of mitochondrial DNA (mtDNA) involves two overlapping transcription units (Montoyaet al.,1982; Montoya et al., 1983). The first unit starts right upstream of the tRNAPhe gene and spans the tRNAPhe, rRNA 12S, rRNA 16S and tRNAVal genes (initiation site IH1). The other starts about 100 bp further downstream (initiation site IH2), at the boundary between tRNAPhe and rRNA12S genes, and produces a single polycistronic RNA that encompasses almost the entire length of the H-strand. The ribosomal transcription unit is transcribed at a much higher rate compared to the other transcription unit and control of its expression is exerted both at the level of initiation and termination (Gelfand and Attardi, 1981; Attardi et al., 1990). A central role in the control of termination has been attributed to the mitochondrial transcription termination factor (mTERF), a 39-kDa protein that binds to a 28-base pair region of mtDNA located within the tRNALeu(UUR) gene, at a position immediately downstream of the rRNA 16S gene (Fernandez-Silva et al.,1997; Kruse et al., 1989).
References, PMID: 2752429, 6883508, 6185947, 9118945, 3018722, 2276421, 6086013

Part of: Transcription from mitochondrial promoters

Steps:

Step 1: Association of mTERF with the termination sequence
Equation: mitochondrial transcription termination sequence + MTERF (MTERF1) → mTERF:mitochondrial transcription termination sequence
Compartment: mitochondrial matrix
The 39-kDa mitochondrial transcription termination factor (mTERF), binds to a 28-base pair region of mtDNA (3237-3249) located within the tRNALeu(UUR) gene, at a position immediately downstream of the rRNA 16S gene (Fernandez-Silva et al., 1997; Kruse et al., 1989; Daga et al., 1993). mTERF binding to the termination sequence block transcription bidirectionally in a partially purified human mitochondrial system (Shang and Clayton, 1994). A polar termination activity has been also observed for the sea urchin homologue of mTERF, referred to as mtDBP with respect of phage RNA polymerases (Fernandez Silva et al. 2001).
Where:
  mTERF:mitochondrial transcription termination sequence = complex of mitochondrial transcription termination sequence, MTERF (MTERF1)
References, PMID: 2752429, 9118945, 7525579, 11713324, 7681833
Follows, from another pathway: Expression of mTERF (in Transcriptional activation of mitochondrial biogenesis); Association of TFAM:mt promoter complex with POLRMT:TFB2M (in Mitochondrial transcription initiation)
Leads on, in another pathway, to: Mitochondrial RNase P (mtRNase P) cleaves the 5' ends of pre-tRNAs and ELAC2 (RNase Z) cleaves the 3' ends of pre-tRNAs in the H strand transcript (in rRNA processing in the mitochondrion); Mitochondrial RNase P (mtRNase P) cleaves the 5' ends of pre-tRNAs and ELAC2 (RNase Z) cleaves the 3' ends of pre-tRNAs in the L strand transcript (in tRNA processing in the mitochondrion)

Members (1): MTERF1